A biochemical reaction

Equation:
Tetrahydrobiopterin + 2 NADP+ <=> 6-Pyruvoyltetrahydropterin + 2 NADPH + 2 H+

Compounds:
NADPH (C00005, C21H30N7O17P3)
NADP+ (C00006, C21H29N7O17P3)
H+ (C00080, H)
Tetrahydrobiopterin (C00272, C9H15N5O3)
6-Pyruvoyltetrahydropterin (C03684, C9H11N5O3)

Substrate-product pairs:
NADPH / NADP+ (RC00001)
Tetrahydrobiopterin / 6-Pyruvoyltetrahydropterin (RC02162)

Pathways:
Folate biosynthesis (map00790)
Metabolic pathways (map01100)
Biosynthesis of cofactors (map01240)

Modules:
Tetrahydrobiopterin biosynthesis, GTP => BH4 (M00842)

Name of this reaction: tetrahydrobiopterin:NADP+ oxidoreductase (6-pyruvoyltetrahydropterin-forming)
KEGG reaction R08208

Enzymes:
sepiapterin reductase (L-erythro-7,8-dihydrobiopterin-forming) (EC 1.1.1.153)

Orthologs:
sepiapterin reductase (SPR, K00072): human SPR

Comment:
three-step reaction (see R01813+R11762+R11763)

Cross-references:
RHEA: 32630

References:
Werner ER et al. Tetrahydrobiopterin: biochemistry and pathophysiology. Biochem J 438:397-414 (2011) PMID:21867484
Auerbach G et al. The 1.25 A crystal structure of sepiapterin reductase reveals its binding mode to pterins and brain neurotransmitters. EMBO J 16:7219-30 (1997) PMID:9405351
